Text mining of the figure suggests these Homo sapiens genes: SOCS3, HGF, EGF, EGFR, STAT3

Caption: Endocrine regulation of liver regeneration via metabolic and cytokine-mediated signaling. Norepinephrine released from sympathetic neurons and the adrenal medulla promotes hepatocyte proliferation indirectly by activating α1-AR and enhancing HGF and EGF synthesis. Insulin enters the liver through the portal vein and supports regeneration by enhancing hepatocyte lipid accumulation via the Akt-SREBP1c pathway, thereby providing metabolic energy for proliferation. Adiponectin secreted by adipose tissue improves hepatic insulin sensitivity and promotes STAT3 activation, facilitating regeneration. Transient hepatic steatosis during early liver regeneration results from adipose-derived fat uptake, providing ATP through fatty acid oxidation to fuel regenerative processes. Duodenum-derived EGF reaches the liver via portal circulation and stimulates hepatocyte proliferation. α1-AR, α1-adrenergic receptors; HGF, hepatocyte growth factor; EGF, epidermal growth factor; STAT3, signal transducer and activator of transcription 3; IRS, insulin receptor substrates. The figure was created with BioRender
Paper: Liver regeneration: cytokine regulation targeting hepatocytes and beyond. Ting Xiao, et al. Life Med. 2026 Feb;5(1). PMC12978310, F5
Pathway figure: Endocrine regulation of liver regeneration via metabolic and cytokine-mediated signaling
